Reaction: a 3-(all-trans-polyprenyl)benzene-1,2-diol (MNXM1088964) + S-adenosyl-L-methionine (MNXM1363767) = a 2-methoxy-6-(all-trans-polyprenyl)phenol (MNXM1088965) + S-adenosyl-L-homocysteine (MNXM1102167)
Not balanced or not checked.
Compounds:
- a 3-(all-trans-polyprenyl)benzene-1,2-diol (MNXM1088964; rheaP:9550)
- S-adenosyl-L-methionine (MNXM1363767; chebi:59789), C15H23N6O5S, charge 1, SMILES C[S+](CC[C@H]([NH3+])C(=O)[O-])C[C@H]1O[C@@H](N2C=NC3=C2N=CN=C3N)[C@H](O)[C@@H]1O
- a 2-methoxy-6-(all-trans-polyprenyl)phenol (MNXM1088965; rheaP:9551)
- S-adenosyl-L-homocysteine (MNXM1102167; chebi:57856), C14H20N6O5S, charge 0, SMILES NC1=NC=NC2=C1N=CN2[C@@H]1O[C@H](CSCC[C@H]([NH3+])C(=O)[O-])[C@@H](O)[C@H]1O

The same reaction in each source database:
- Rhea: a 3-(all-trans-polyprenyl)benzene-1,2-diol + S-adenosyl-L-methionine = a 2-methoxy-6-(all-trans-polyprenyl)phenol + S-adenosyl-L-homocysteine + H(+)

Names: 2-polyprenyl-6-hydroxyphenol methylase
EC numbers: 2.1.1.222 (2-polyprenyl-6-hydroxyphenol methylase)
Source identifiers: Rhea 31411
MetaNetX MNXR166710
